ABCD1: pathway-derived functional interactions
Reactome functional interaction network. Organism: Homo sapiens.

ABCD1 is functionally linked, without direction, to [same complex, shared input] PEX19, PEX3.
ABCD1 is functionally linked, without direction, to [same complex] ABCD2, ABCD3.